Organism: Homo sapiens

Regulation collected from pathway and interaction resources:
MAPK8 (Mitogen-activated protein kinase 8) acts on [this gene product] [NetworKIN, PhosphoSite, phosphoELM; PMID 17570479]
RARA (Retinoic acid receptor alpha) acts on [this gene product] [SPIKE; PMID 10330422]
Signalling regulators without a cited paper, each acts on [this gene product]: MAPK1, MAPK10, MAPK15, MAPK3, MAPK4, MAPK6, MAPK7, MAPK9, NLK [PhosphoSite, phosphoELM]
CEBPA (CCAAT/enhancer-binding protein alpha) induces transcription of [this gene product] [ExTRI, GEREDB, NTNU.Curated, PAZAR, DoRothEA confidence D; PMID 11278928, 11929766, 12032776, 14636649, 17934488]
RARA (Retinoic acid receptor alpha) induces transcription of [this gene product] [ExTRI, GEREDB, KEGG, NTNU.Curated, PAZAR, TFactS, DoRothEA confidence A; PMID 12032776, 14576045]
CUX1 (Homeobox protein cut-like 1) induces transcription of [this gene product] [Pavlidis2021; PMID 18765732]
CUX1 (Protein CASP) induces transcription of [this gene product] [Pavlidis2021; PMID 18765732]
RXRA (Retinoic acid receptor RXR-alpha) induces transcription of [this gene product] [TFactS; PMID 14576045]
STAT1 (Signal transducer and activator of transcription 1-alpha/beta) induces transcription of [this gene product] [PAZAR, TRRUST, DoRothEA confidence A; PMID 16918696]
Phosphorylation at Thr74 by MAPK8 [KEA, PhosphoSite, phosphoELM; PMID 17570479]; MAPK3 [PhosphoSite, phosphoELM]; MAPK1 [PhosphoSite, phosphoELM]; MAPK6 [PhosphoSite, phosphoELM]; MAPK4 [PhosphoSite, phosphoELM]; MAPK7 [PhosphoSite, phosphoELM]; MAPK15 [PhosphoSite, phosphoELM]; MAPK9 [PhosphoSite, phosphoELM]; MAPK10 [PhosphoSite, phosphoELM]; NLK [PhosphoSite, phosphoELM]
Binding partners, no direction known: BATF3 [HPRD, SPIKE; PMID 12805554]; CEBPA [BioGRID, Lit-BM-17; PMID 12571239, 23661758]; CEBPD [HPRD, InnateDB; PMID 15588942]; DDIT3 [HINT, HPRD, InnateDB, Lit-BM-17; PMID 15588942]; DDIT3 [HINT, HPRD, InnateDB, Lit-BM-17; PMID 15588942]; GATA1 [HPRD, InnateDB; PMID 12202480]; LDOC1 [HPRD, InnateDB, Lit-BM-17; PMID 15588942]; MLLT6 [HPRD, Lit-BM-17; PMID 15588942]; PIAS1 [HPRD, InnateDB, Lit-BM-17; PMID 15588942]; PML [KEGG]; SIPA1L1 [HPRD, InnateDB, Lit-BM-17; PMID 15588942]; SPI1 [HPRD, InnateDB; PMID 12202480]; UBE2I [HPRD, InnateDB, Lit-BM-17; PMID 15588942]; ZMYM2 [HPRD, InnateDB, Lit-BM-17; PMID 15588942]

Intercellular roles and location: intracellular

Target: CEBPE
Identifier: Q15744
Protein name: CCAAT/enhancer-binding protein epsilon